Organism: Homo sapiens

## Function
Beta-adrenergic receptors mediate the catecholamine- induced activation of adenylate cyclase through the action of G proteins. The beta-2-adrenergic receptor binds epinephrine with an approximately 30-fold greater affinity than it does norepinephrine

Enzyme or complex: ADRB2 homodimer complex (Beta-2 adrenergic receptor, ADRB2, UniProt P07550)